secreted effector protein SseJ
KEGG ortholog K15349
Symbol: sseJ

Pathways:
* Salmonella infection (map05132)
